Reaction: 2-Hydroxy-3-methylhexadecanoyl-CoA <-> Formyl-CoA + 2-Methylpentadecanal (SABIO-RK)
MetaNetX Reaction: MNXR172197

Rattus norvegicus: enzyme, Hacl1 (Q8CHM7). Source: Purification, molecular cloning, and expression of 2-hydroxyphytanoyl-CoA lyase, a peroxisomal thiamine pyrophosphate-dependent enzyme that catalyzes the carbon-carbon bond cleavage during alpha-oxidation of 3-methyl-branched fatty acids (PMID 10468558).
  - 2-Hydroxy-3-methylhexadecanoyl-CoA => 2-Methylpentadecanal + Formyl-CoA; tissue liver; cofactor Thiamine diphosphate, Mg2+; rate law Michaelis-Menten; pH 7.5, 37 °C; concentration(2-Hydroxy-3-methylhexadecanoyl-CoA) 5e-06 to 5e-05 M, concentration(Thiamine diphosphate) 2e-05 M, Vmax 8.767e-08 katal l^-1, concentration(Mg2+) 0.0008 M, Km(2-Hydroxy-3-methylhexadecanoyl-CoA) 1.5e-05 M
Also curated for: Rattus norvegicus EC 4.1.2.n2 (PMID 10468558).